gly (ZFIN:ZDB-GENE-080212-3)
GO-CAM causal activity model. Organism: Danio rerio.

Annotated activities:
- ZDB-GENE-080212-3 acts causally upstream of or within semicircular canal morphogenesis [PMID 17908182]